Organism: Staphylococcus aureus (strain Mu3 / ATCC 700698)

Sub-pathway: (S)-lactate from pyruvate
Step 1 of 1: L-lactate dehydrogenase 1, gene ldh1 (SAHV_0240), UniProt A7WXP7, EC 1.1.1.27
  (S)-lactate + NAD(+) = pyruvate + NADH + H(+) [RHEA:23444]
  Location: Cytoplasm
  Evidence for the pathway: by sequence model
Step 1 of 1: L-lactate dehydrogenase 2, gene ldh2 (SAHV_2586), UniProt A7X6Y1, EC 1.1.1.27
  (S)-lactate + NAD(+) = pyruvate + NADH + H(+) [RHEA:23444]
  Location: Cytoplasm
  Function: Catalyzes the conversion of lactate to pyruvate (Potential). Contributes to S.aureus growth during nitrosative stress in both aerobically and anaerobically cultured cells, despite playing a secondary role in this resistance mechanism (By similarity).
  Evidence for the pathway: by sequence model

Pathway: pyruvate fermentation to lactate (fermentation) in Staphylococcus aureus (strain Mu3 / ATCC 700698).
